FXYD3: pathway-derived functional interactions
Reactome functional interaction network. Organism: Homo sapiens.

FXYD3 is functionally linked, without direction, to [same complex, same reaction] ATP1A1, ATP1A2, ATP1A3, ATP1A4, ATP1B1, ATP1B2, ATP1B3.
FXYD3 is functionally linked, without direction, to [same reaction] FXYD1, FXYD2, FXYD4, FXYD6, FXYD7.